MNXR167681: reaction in the MetaNetX namespace

Reaction: 3-oxo-(13Z)-eicosenoyl-CoA + CO2 + CoA = malonyl-CoA + H(+) + (11Z)-octadecenoyl-CoA
Mass and charge balanced.
Compounds:
- 3-oxo-(13Z)-eicosenoyl-CoA (MNXM1101933; chebi:76559), C41H66N7O18P3S, charge -4, SMILES CCCCCC/C=C\CCCCCCCCCC(=O)CC(=O)SCCNC(=O)CCNC(=O)[C@H](O)C(C)(C)COP(=O)([O-])OP(=O)([O-])OC[C@H]1O[C@@H](N2C=NC3=C2N=CN=C3N)[C@H](O)[C@@H]1OP(=O)([O-])[O-]
- CO2 (MNXM13; chebi:16526), CO2, charge 0, SMILES O=C=O
- CoA (MNXM727276; chebi:57287), C21H32N7O16P3S, charge -4, SMILES CC(C)(COP(=O)([O-])OP(=O)([O-])OC[C@H]1O[C@@H](N2C=NC3=C2N=CN=C3N)[C@H](O)[C@@H]1OP(=O)([O-])[O-])[C@@H](O)C(=O)NCCC(=O)NCCS
- malonyl-CoA (MNXM1106093; chebi:57384), C24H33N7O19P3S, charge -5, SMILES CC(C)(COP(=O)([O-])OP(=O)([O-])OC[C@H]1O[C@@H](N2C=NC3=C2N=CN=C3N)[C@H](O)[C@@H]1OP(=O)([O-])[O-])[C@@H](O)C(=O)NCCC(=O)NCCSC(=O)CC(=O)[O-]
- H(+) (MNXM1; mnx:PROTON), H, charge 1, SMILES [H+]
- (11Z)-octadecenoyl-CoA (MNXM728520; chebi:75121), C39H64N7O17P3S, charge -4, SMILES CCCCCC/C=C\CCCCCCCCCC(=O)SCCNC(=O)CCNC(=O)[C@H](O)C(C)(C)COP(=O)([O-])OP(=O)([O-])OC[C@H]1O[C@@H](N2C=NC3=C2N=CN=C3N)[C@H](O)[C@@H]1OP(=O)([O-])[O-]

The same reaction in each source database:
- Rhea 39679: (11Z)-octadecenoyl-CoA + malonyl-CoA + H(+) = 3-oxo-(13Z)-eicosenoyl-CoA + CO2 + CoA
